Pathway: protein lipoylation via endogenous pathway
Organism: Shewanella halifaxensis (strain HAW-EB4)

Class: Protein modification

Sub-pathway: protein N(6)-(lipoyl)lysine from octanoyl-[acyl-carrier-protein]
Step 1 of 2: Octanoyltransferase, gene lipB (Shal_3240), UniProt B0TR56, EC 2.3.1.181
  octanoyl-[ACP] + L-lysyl-[protein] = N(6)-octanoyl-L-lysyl-[protein] + holo-[ACP] + H(+) [RHEA:17665]
  Location: Cytoplasm
  Function: Catalyzes the transfer of endogenously produced octanoic acid from octanoyl-acyl-carrier-protein onto the lipoyl domains of lipoate-dependent enzymes. Lipoyl-ACP can also act as a substrate although octanoyl-ACP is likely to be the physiological substrate.
  Evidence for the pathway: by sequence model
Step 2 of 2: Lipoyl synthase, gene lipA (Shal_3241), UniProt B0TR57, EC 2.8.1.8
  [[Fe-S] cluster scaffold protein carrying a second [4Fe-4S](2+) cluster] + N(6)-octanoyl-L-lysyl-[protein] + 2 oxidized [2Fe-2S]-[ferredoxin] + 2 S-adenosyl-L-methionine + 4 H(+) = [[Fe-S] cluster scaffold protein] + N(6)-[(R)-dihydrolipoyl]-L-lysyl-[protein] + 4 Fe(3+) + 2 hydrogen sulfide + 2 5'-deoxyadenosine + 2 L-methionine + 2 reduced [2Fe-2S]-[ferredoxin] [RHEA:16585]
  Cofactors: [4Fe-4S] cluster
  Location: Cytoplasm
  Function: Catalyzes the radical-mediated insertion of two sulfur atoms into the C-6 and C-8 positions of the octanoyl moiety bound to the lipoyl domains of lipoate-dependent enzymes, thereby converting the octanoylated domains into lipoylated derivatives.
  Evidence for the pathway: by sequence model
